alpha-selinene synthase
Rhea reaction RHEA:47052

Enzyme classification: EC 4.2.3.198, alpha-selinene synthase
Equation: (2E,6E)-farnesyl diphosphate = alpha-selinene + diphosphate
Participants:
- (2E,6E)-farnesyl diphosphate [2-trans,6-trans-farnesyl diphosphate(3−)]: CHEBI:175763; formula C15H25O7P2, charge -3; SMILES CC(C)=CCC/C(C)=C/CC/C(C)=C/COP(=O)([O-])OP(=O)([O-])[O-]
- alpha-selinene [α-selinene]: CHEBI:59961; formula C15H24, charge 0; SMILES C=C(C)[C@@H]1CC[C@@]2(C)CCC=C(C)[C@@H]2C1
- diphosphate [diphosphate(3−)]: CHEBI:33019; formula HO7P2, charge -3; SMILES O=P([O-])([O-])OP(=O)([O-])O
Reaction SMILES (left to right): CC(C)=CCC/C(C)=C/CC/C(C)=C/COP(=O)([O-])OP(=O)([O-])[O-]>>[H][C@@]1(C(=C)C)CC[C@@]2(C)CCC=C(C)[C@]2([H])C1.O=P([O-])([O-])OP(=O)([O-])O
Status: approved, chemically balanced.
Cross-references: MetaCyc RXN-8587; KEGG R12260

Enzymes curated in Swiss-Prot (8 proteins, 5 organisms):
- Cyclocybe aegerita (Black poplar mushroom) (Agrocybe aegerita): Agr8, Sesquiterpene synthase Agr8 (A0A5Q0QMX1; physiological direction left-to-right; experimental; PMID:32233445); Agr1, Sesquiterpene synthase Agr1 (A0A5Q0QRJ3; physiological direction left-to-right; experimental; PMID:32233445)
- Dictyostelium purpureum (Slime mold): TPS12, Terpene synthase 12 (A0A385AJM6; physiological direction left-to-right; experimental; PMID:30254228)
- Ocimum basilicum (Sweet basil): SES, Selinene synthase (Q5SBP7; experimental; PMID:15516500)
- Stereum hirsutum (strain FP-91666) (White-rot fungus): STEHIDRAFT_25180, Delta(6)-protoilludene synthase STEHIDRAFT_25180 (P9WEW0; physiological direction left-to-right; experimental; PMID:26239156); STEHIDRAFT_64702, Delta(6)-protoilludene synthase STEHIDRAFT_64702 (P9WEW1; physiological direction left-to-right; experimental; PMID:26239156); STEHIDRAFT_73029, Delta(6)-protoilludene synthase STEHIDRAFT_73029 (P9WEW2; physiological direction left-to-right; experimental; PMID:26239156)
- Toona sinensis (Chinese mahogany) (Cedrela sinensis): TPS2, Sesquiterpene synthase 2 (I7H727; physiological direction left-to-right; experimental; PMID:23072391)

Literature: PMID:30254228, PMID:29746128, PMID:15516500
